Organism: Homo sapiens

Regulation collected from pathway and interaction resources:
1. AR (Androgen receptor) regulates transcription of [this gene product] [HTRIdb; PMID 20610535]
2. E2F4 (Transcription factor E2F4) regulates transcription of [this gene product] [HTRIdb; PMID 17531812]

Intercellular roles and location: ecm, intracellular

Target: SPAG16
Identifier: Q8N0X2
Protein name: Sperm-associated antigen 16 protein